Enrichment and functional annotation by Gene Ontology (GO) and Kyoto Encyclopedia of Genes and Genomes (KEGG)
Comprehensive role of prostate‐specific antigen identified with proteomic analysis in prostate cancer. Haoyong Li, et al. J Cell Mol Med. 2020 Sep;24(17):10202-10215. PMC7520270, F5

Enrichment and functional annotation by Gene Ontology (GO) and Kyoto Encyclopedia of Genes and Genomes (KEGG). A, GO Biological Process (BP) Classification presenting terms and relevant proteins. Nodes with bigger sizes denote GO BP terms; ones with smaller sizes denote associated proteins. B, GO Molecular Function (MF) Classification presenting terms and relevant proteins. Nodes with bigger sizes denotes GO MF terms; ones with smaller sizes denotes associated proteins. C, KEGG pathways enriched and associated proteins. Nodes with bigger sizes denote KEGG Pathway terms; ones with smaller sizes denote associated proteins

Candidate Homo sapiens genes, from OCR of the figure and alias matching: SYTL2, FTH1, MT-CO2, FTL, STK39, ANXA2, AGR2, KDELR1, ARL2BP, DAG1, STX3, FSCN1, EPHA2, ANXA1, PLEKHH2, CAPG, GINS1, CHD3, UBC, MCM4, RAD51C, VIL1, SLC35A3, CRABP1, SLC11A2, SLC39A11, CRABP2, ENO2, PFKP, ALDH7A1, HMGCS1, ALDH5A1
